EDIL3: pathway-derived functional interactions
Reactome functional interaction network. Organism: Homo sapiens.

- EDIL3 acts on [activation] PTK2.
- EDIL3 is functionally linked, without direction, to [same complex, shared input] ITGAV, ITGB3, ITGB5.